Regulon: PdxW regulon
Species: Burkholderia cepacia AMMD
Database: RegPrecise 3
Biological process: Pyridoxine/pyridoxal homeostasis
Effector: Pyridoxal-5-phosphate
Regulator family: GntR/MocR
Regulator locus tag: Bamb_3950, Bamb_5126
Regulog: PdxW - Burkholderia
Regulator type: Transcription factor
Size: 2 genes in 2 operons
Method: comparative genomics reconstruction; positions are relative to the first gene's start codon

Regulated operons:
- PF00583. Site: CGTGGCACCAT-(13)-TCTGGCGCTTC-(2)-ATGGTACCTCG at -68 (score 14.5). Genes: PF00583 (Bamb_3951): GCN5-related N-acetyltransferase.
- PF00583. Site: CGTGGCTCCAG-(13)-CATGGGTCTAC-(2)-ATGGTGCCACG at -131 (score 11.1). Genes: PF00583 (Bamb_5125): GCN5-related N-acetyltransferase.
